Pathway figure: Schematic Diagram Depicting the Proposed Role of P-gp in the Formation of Peritoneal Adhesions following an Abdominal Operation
Paper: P-glycoprotein Mediates Postoperative Peritoneal Adhesion Formation by Enhancing Phosphorylation of the Chloride Channel-3. Lulu Deng, et al. Theranostics. 2016;6(2):204-218. PMC4729769, Figure 7
Candidate Homo sapiens genes, from OCR of the figure and alias matching: TGFB1, SMAD2, SMAD3

Caption: Schematic Diagram Depicting the Proposed Role of P-gp in the Formation of Peritoneal Adhesions following an Abdominal Operation. In the proposed model, P-glycoprotein mediates postoperative peritoneal adhesion formation in four steps. First, operative injury induces excessive TGF-β1 secretion by macrophages. Second, TGF-β1 up-regulates P-gp expression by enhancing the activity of the MDR1 promoter via the TGF-β1/Smad signaling pathway and histone H3 acetylation. Third, P-gp accelerates activation of volume-activated Cl- channels and cell RVD capability by promoting phosphorylation of ClC-3 via Src tyrosine kinase. Fourth, increased ICl,vol and cell volume regulation capability accelerates migration and proliferation of fibroblasts, which finally leads to peritoneal adhesion formation.
